Type: protein
Organism: Homo sapiens

Curated causal relations that act on it:
CAMK4 (Calcium/calmodulin-dependent protein kinase type IV) up-regulates [this protein] by phosphorylation at Ser544 (GKSERSSsGLLEWES).
  Evidence (PMID 22570490; Homo sapiens): Here we show that the regulation of the stress axis-regulated exon of the slo1 potassium channel transcripts by membrane depolarization requires a highly conserved camkiv target serine (ser-513) of the heterogeneous ribonucleoprotein l. Ser-513 phosphorylation within the rna recognition motif 4 enhanced heterogeneous ribonucleoprotein l interaction with the camkiv-responsive rna element 1 of stress axis-regulated exon and inhibited binding of the large subunit of the u2 auxiliary factor u2af65.

Regulated entity: HNRNPL
Identifier: P14866
Protein name: Heterogeneous nuclear ribonucleoprotein L